Organisms with evidence: Adiantum capillus-veneris, Rhodopseudomonas palustris TIE-1, Alicyclobacillus acidocaldarius subsp. acidocaldarius DSM 446
Source: MetaCyc

Reactions in order:
1. squalene => hop-22(29)-ene (EC 5.4.99.17)
   enzyme: hop-22(29)-ene synthase [Adiantum capillus-veneris], encoded by ACH (A8R7G4)
   enzyme: squalene hopene cyclase, gene not recorded; inhibited by n-octyl-beta-D-thioglucopyranoside, Triton X-100
   enzyme: squalene hopene cyclase [Rhodopseudomonas palustris], encoded by hpnF (B3QHC3)
   enzyme: squalene-hopene cyclase [Alicyclobacillus acidocaldarius], encoded by shc (Aaci_2443); activated by taurodeoxycholate; inhibited by N-ethylmaleimide, Fe2+, (2E,6E)-farnesol, dodecyltrimethylammonium (competitive), dodecyldimethylamine oxide (competitive), diethylpyrocarbonate, 2-azasqualene, p-chloromercuribenzoate, amo-1618 (competitive), Cu2+
2. squalene + H2O => hopan-22-ol (EC 4.2.1.129)
   enzyme: squalene-hopanol cyclase [Alicyclobacillus acidocaldarius], encoded by shc (Aaci_2443)
   enzyme: hopan-22-ol synthase [Adiantum capillus-veneris], encoded by ACH (A8R7G4)
   enzyme: squalene hopanol cyclase, gene not recorded (protein squalene hopene cyclase)
   enzyme: squalenehopanol cyclase [Rhodopseudomonas palustris], encoded by hpnF (B3QHC3)

Genes (3): ACH, hpnF, shc

Pathway name: diploterol biosynthesis

Identifier: PWY-6098
Synonyms: diploterol biosynthesis,22-hydroxyphopane-1 biosynthesis
Pathway class: Triterpenoid Biosynthesis
Linked pathways: (3S)-2,3-epoxy-2,3-dihydrosqualene -> epoxysqualene biosynthesis; squalene -> presqualene diphosphate + NAD(P)H + H+ => squalene + NAD(P)+ + diphosphate
Expected taxonomic range: Pteridaceae
Expected taxonomic range: Pteridaceae
